F3-F7-F10 complex
Homo sapiens, CORUM

Tissue factor (TF) is the cell membrane-anchored cofactor of the serine protease factor VIIa (F7) and is localized in the vascular wall. Injury exposes TF to circulating blood, resulting in the formation of TF-VIIa complex, which initiates the coagulation cascade by activating substrates factor IX (F9), factor X (F10) (3), and factor VII (F7). VII activation by Xa was shown to be dependent on the presence of TF (PMID: 11170384).

Synonyms: TF-VII-Xa complex
Functions: plasma membrane; blood coagulation
Cell line: in vitro
Purification: biochemical; physical association
Reference: PMID 11139576

Subunits (3):
- F10 (coagulation factor X): Coagulation factor X
- F3 (coagulation factor III, tissue factor): Tissue factor
- F7 (coagulation factor VII): Coagulation factor VII
